MNXR201323: benzylmalonyl-CoA:oxygen oxidoreductase (decarboxylating)

Reaction: (E)-cinnamoyl-CoA (MNXM1372622) + CO2 (MNXM13) + H2O2 (MNXM732620) = benzylmalonyl-CoA (MNXM1375891) + H(+) (MNXM1) + O2 (MNXM735438)
Mass and charge balanced.
Compounds:
- (E)-cinnamoyl-CoA (MNXM1372622; chebi:57252), C30H38N7O17P3S, charge -4, SMILES CC(C)(COP(=O)([O-])OP(=O)([O-])OC[C@H]1O[C@@H](N2C=NC3=C2N=CN=C3N)[C@H](O)[C@@H]1OP(=O)([O-])[O-])[C@@H](O)C(=O)NCCC(=O)NCCSC(=O)/C=C/C1=CC=CC=C1
- CO2 (MNXM13; chebi:16526), CO2, charge 0, SMILES O=C=O
- H2O2 (MNXM732620; chebi:16240), H2O2, charge 0, SMILES [H]OO[H]
- benzylmalonyl-CoA (MNXM1375891; chebi:188360), C31H39N7O19P3S, charge -5, SMILES CC(C)(COP(=O)([O-])OP(=O)([O-])OC[C@H]1O[C@@H](N2C=NC3=C2N=CN=C3N)[C@H](O)[C@@H]1OP(=O)([O-])[O-])[C@@H](O)C(=O)NCCC(=O)NCCSC(=O)C(CC1=CC=CC=C1)C(=O)[O-]
- H(+) (MNXM1; mnx:PROTON), H, charge 1, SMILES [H+]
- O2 (MNXM735438; chebi:15379), O2, charge 0, SMILES O=O
EC numbers: 1.3.3.17 (benzylmalonyl-CoA dehydrogenase)

The same reaction in each source database:
- KEGG R12966 (benzylmalonyl-CoA:oxygen oxidoreductase (decarboxylating)): Benzylmalonyl-CoA + Oxygen <=> (E)-Cinnamoyl-CoA + CO2 + Hydrogen peroxide
- MetaCyc RXN-22821: benzylmalonyl-CoA + dioxygen + H+ => (E)-cinnamoyl-CoA + CO2 + hydrogen peroxide
- Rhea 69751: benzylmalonyl-CoA + O2 + H(+) = (E)-cinnamoyl-CoA + H2O2 + CO2
